# LATS1
Type: protein
Organism: Homo sapiens
Identifier: O95835
Protein name: Serine/threonine-protein kinase LATS1

Targets:
LATS1 stabilizes AMOT by phosphorylation at Ser175. PMID 24101513
LATS1 up-regulates the activity of CDC26 by phosphorylation at Thr7. PMID 25723520
LATS1 up-regulates the activity of FOXL2 by phosphorylation. PMID 20407010
LATS1 up-regulates the activity of PPP1R12A by phosphorylation at Ser445, Ser473. PMID 22641346
LATS1 down-regulates the activity of MTF1 by phosphorylation at Ser152. PMID 35027733
LATS1 destabilizes PRPS1 by phosphorylation at Ser285. PMID 34465890
LATS1 destabilizes PRPS2 by phosphorylation at Thr285. PMID 34465890
LATS1 down-regulates the activity of TAZ by phosphorylation. PMID 25592648
LATS1 down-regulates WWTR1 by phosphorylation at Ser89. PMID 22658639, PMID 21808241
LATS1 destabilizes YAP1 by phosphorylation at Ser397. PMID 20048001
LATS1 down-regulates YAP1 by phosphorylation at Ser127. PMID 22658639
LATS1 represses the expression of VEPH1 by transcriptional regulation (indirect). PMID 22055343